# Nemorensine
KEGG compound C10353
Also called: C(16a)-Homo-21-norsenecionan-11,16a-dione, 12,15-epoxy-1,2,15,20-tetrahydro-, (1alpha,12R,15R)-

Properties:
- Formula: C18H27NO5
- Exact mass: 337.1889
- Mol weight: 337.41

Classification:
- Phytochemical compounds > Alkaloids > Alkaloids derived from ornithine > Pyrrolizidine alkaloids

Cross-references:
- CAS: 50906-96-2
- PubChem: 12539
- KNApSAcK: C00002102
- NIKKAJI: J53.044A
